N(7)-methylguanine-tRNA biosynthesis in Lactobacillus delbrueckii subsp. bulgaricus (strain ATCC BAA-365 / Lb-18)

Class: tRNA modification

Member: tRNA (guanine-N(7)-)-methyltransferase, gene trmB (LBUL_1416), UniProt Q049E6, EC 2.1.1.33
  guanosine(46) in tRNA + S-adenosyl-L-methionine = N(7)-methylguanosine(46) in tRNA + S-adenosyl-L-homocysteine [RHEA:42708]
  Function: Catalyzes the formation of N(7)-methylguanine at position 46 (m7G46) in tRNA.
  Evidence for the pathway: by sequence model
